Organism: Clostridium botulinum (strain Kyoto / Type A2)

Sub-pathway: glycine from L-serine
Step 1 of 1: Serine hydroxymethyltransferase, gene glyA (CLM_2902), UniProt C1FTF1, EC 2.1.2.1
  (6R)-5,10-methylene-5,6,7,8-tetrahydrofolate + glycine + H2O = (6S)-5,6,7,8-tetrahydrofolate + L-serine [RHEA:15481]
  Cofactors: pyridoxal 5'-phosphate
  Location: Cytoplasm
  Evidence for the pathway: by sequence model

Pathway: glycine biosynthesis (amino-acid biosynthesis) in Clostridium botulinum (strain Kyoto / Type A2).
